TFIIE (TFIIE [nucleoplasm])
Signalling relations curated in SPIKE. Organism: Homo sapiens.
Generated from Reactome TFIIE__nucleoplasm_1

Complex with members: GTF2E2, GTF2E1
Member of: pol II open pre-initiation complex (complex)